Reaction: NADP+ + beta-3-Hydroxyhexobarbital <-> H+ + NADPH + 3-Oxohexobarbital (SABIO-RK)

Rattus norvegicus: estradiol 17beta-dehydrogenase (EC 1.1.1.62), Akr1c1 (Q3MHS3). Source: Molecular cloning of a novel type of rat cytoplasmic 17beta-hydroxysteroid dehydrogenase distinct from the type 5 isozyme (PMID 16788056).
  NADP+ + beta-3-Hydroxyhexobarbital => H+ + NADPH + 3-Oxohexobarbital; tissue liver; rate law Michaelis-Menten; recombinant; pH 7.4, 25 °C; Km(beta-3-Hydroxyhexobarbital) 0.00084 M, kcat 0.05833 s^-1, kcat/Km(beta-3-Hydroxyhexobarbital) 66.67 M^-1 s^-1, concentration(NADP+) 0.001 M